UMP biosynthesis via de novo pathway in Acinetobacter baumannii (strain AB0057)

Class: Pyrimidine metabolism

Sub-pathway: (S)-dihydroorotate from bicarbonate
Step 2 of 3: Aspartate carbamoyltransferase catalytic subunit, gene pyrB (AB57_1327), UniProt B7IAG6, EC 2.1.3.2
  carbamoyl phosphate + L-aspartate = N-carbamoyl-L-aspartate + phosphate + H(+) [RHEA:20013]
  Function: Catalyzes the condensation of carbamoyl phosphate and aspartate to form carbamoyl aspartate and inorganic phosphate, the committed step in the de novo pyrimidine nucleotide biosynthesis pathway.
  Evidence for the pathway: by sequence model
Step 3 of 3: Dihydroorotase, gene pyrC (AB57_1150), UniProt B7I9G6, EC 3.5.2.3
  (S)-dihydroorotate + H2O = N-carbamoyl-L-aspartate + H(+) [RHEA:24296]
  Cofactors: Zn(2+)
  Evidence for the pathway: by sequence model

Sub-pathway: orotate from (S)-dihydroorotate (quinone route)
Step 1 of 1: Dihydroorotate dehydrogenase (quinone), gene pyrD (AB57_2609), UniProt B7I2L5, EC 1.3.5.2
  (S)-dihydroorotate + a quinone = orotate + a quinol [RHEA:30187]
  Cofactors: FMN
  Location: Cell membrane; Peripheral membrane protein
  Evidence for the pathway: by sequence model

Sub-pathway: UMP from orotate
Step 1 of 2: Orotate phosphoribosyltransferase, gene pyrE (AB57_3791), UniProt B7ICE9, EC 2.4.2.10
  orotidine 5'-phosphate + diphosphate = orotate + 5-phospho-alpha-D-ribose 1-diphosphate [RHEA:10380]
  Cofactors: Mg(2+)
  Function: Catalyzes the transfer of a ribosyl phosphate group from 5-phosphoribose 1-diphosphate to orotate, leading to the formation of orotidine monophosphate (OMP).
  Evidence for the pathway: by sequence model
Step 2 of 2: Orotidine 5'-phosphate decarboxylase, gene pyrF (AB57_1821), UniProt B7I534, EC 4.1.1.23
  orotidine 5'-phosphate + H(+) = UMP + CO2 [RHEA:11596]
  Evidence for the pathway: by sequence model
